Synthesis of hMnL and in vivo anti-tumor therapy
Synergistic STING activation and oxidative cascades-induced ferroptosis drive tumor microenvironment remodeling by engineered manganese nanoreactors. Wa Li, et al. Redox Biol. 2026 Feb;89(NA). PMC12808843, F1

Schematic diagram of synthesis of hMnL and in vivo anti-tumor therapy. a) A manganese dioxide-based nanomedicine loaded with LAP was synthesized using a template method, designed to target cancer cells. b) Following intravenous injection, hMnL was specifically delivered to tumor tissues, mediated by HA. hMnL binded to CD44 molecules, which were highly expressed in tumor tissues, and subsequently internalized into tumor cells to exert its anti-tumor effects: Under the influence of GSH in the tumor, hMnL disintegrated to release LAP and Mn2+, which could perform CDT to induce tumor cell ferroptosis and ICD. Subsequent immune responses were triggered including induction of DC maturation and activation of T cells. Polarization of macrophages and activation of the STING pathway, enhancing the phagocytosis function of macrophages towards tumor cells. Secretion of IFN-β further enhanced the activation of T cells. Activated T cells exerted cytotoxic effects on tumor cells

Possible Homo sapiens genes, matched automatically to the figure's text: SI, LAP, CD44, HMGB1, CGAS
